Ortholog: cleavage stimulation factor subunit 3
KEGG ortholog K14408
Symbol: CSTF3, RNA14

[Pathways]
mRNA surveillance pathway (map03015)

[Functional classification]
KEGG Orthology (KO) > Brite Hierarchies > Protein families: genetic information processing > Messenger RNA biogenesis
Messenger RNA biogenesis > Eukaryotic type > mRNA processing factors > 3' end processing > Cleavage stimulation factor (CSTF) complex

[Genes in model organisms]
Homo sapiens (human): CSTF3
Mus musculus (house mouse): Cstf3
Drosophila melanogaster (fruit fly): su(f)
Caenorhabditis elegans (nematode): suf-1
Saccharomyces cerevisiae (budding yeast): RNA14
Arabidopsis thaliana (thale cress): CSTF77
Rattus norvegicus (rat): Cstf3
Danio rerio (zebrafish): cstf3
Schizosaccharomyces pombe (fission yeast): rna14
Oryza sativa japonica (Japanese rice): 4352587

[References]
Gross S and Moore C. Five subunits are required for reconstitution of the cleavage and polyadenylation activities of Saccharomyces cerevisiae cleavage factor I. Proc Natl Acad Sci U S A 98:6080-5 (2001) doi:10.1073/pnas.101046598
